MNXR200908: reaction in the MetaNetX namespace

Reaction: 2 reduced [NADPH--hemoprotein reductase] + gamma-terpinene + 2 O2 = 2 oxidized [NADPH--hemoprotein reductase] + thymol + 3 H2O
Not balanced or not checked.
Compounds:
- reduced [NADPH--hemoprotein reductase] (MNXM1090405; rheaG:11964)
- gamma-terpinene (MNXM5764; chebi:10577), C10H16, charge 0, SMILES CC1=CCC(C(C)C)=CC1
- O2 (MNXM735438; chebi:15379), O2, charge 0, SMILES O=O
- oxidized [NADPH--hemoprotein reductase] (MNXM1090406; rheaG:11965)
- thymol (MNXM87171; chebi:27607), C10H14O, charge 0, SMILES CC1=CC(O)=C(C(C)C)C=C1
- H2O (WATER; mnx:WATER), H2O, charge 0, SMILES [H]O[H]

The same reaction in each source database:
- Rhea 67408: gamma-terpinene + 2 reduced [NADPH--hemoprotein reductase] + 2 O2 = thymol + 2 oxidized [NADPH--hemoprotein reductase] + 3 H2O + 2 H(+)
